A compound

Properties
  Formula: C15H26O
  Exact mass: 222.1984
  Mol weight: 222.37

Reactions
  trans,trans-Farnesyl diphosphate + H2O <=> this compound + Diphosphate (R11835, EC 4.2.3.170)

Name of this compound: 4-epi-Cubebol
KEGG compound C21690
Also called: (+)-4-epi-Cubebol; (3S,3aS,3bR,4S,7S,7aS)-4-(2-Hydroxypropan-2-yl)-7-methyloctahydro-1H-cyclopenta[1,3]cyclopropa[1,2]benzen-3-ol

Cross-references
  PubChem: 350078267
